# SENA_COLUMELLA_5/0HRS_UP

Organism: Arabidopsis thaliana
Source: PlantGSEA

Induced columella markers at regeneration 5 hrs compared to regeneration 0 hrs (Table S2 PubmedID:19182776)

Genes (21):
XGD1, AT5G47050, ASPG1, AT5G57710, AT4G35985, AT1G62840, SIS, scpl48, HHP1, AT2G30550, AGL21, HSP101, AT2G34140, ERF6, UGT87A2, GSTU25, CHX20, LBD15, AT4G11350, AT1G24090, PPDK

Collection: Literature
